Reaction: CO2 + O-(S-3-oxodocosanoylpantetheine-4'-phosphoryl)-L-serine residue + CoA = arachidoyl-CoA + Malonyl-acyl-carrierprotein-
Not balanced or not checked.
Compounds:
- CO2 (MNXM13; chebi:16526), CO2, charge 0, SMILES O=C=O
- O-(S-3-oxodocosanoylpantetheine-4'-phosphoryl)-L-serine residue (MNXM6836; chebi:87849), C36H65N3O10PS*2, charge -1, SMILES [*]N[C@@H](COP(=O)([O-])OCC(C)(C)[C@@H](O)C(=O)NCCC(=O)NCCSC(=O)CC(=O)CCCCCCCCCCCCCCCCCCC)C([*])=O
- CoA (MNXM727276; chebi:57287), C21H32N7O16P3S, charge -4, SMILES CC(C)(COP(=O)([O-])OP(=O)([O-])OC[C@H]1O[C@@H](N2C=NC3=C2N=CN=C3N)[C@H](O)[C@@H]1OP(=O)([O-])[O-])[C@@H](O)C(=O)NCCC(=O)NCCS
- arachidoyl-CoA (MNXM491564; seedM:cpd28832)
- Malonyl-acyl-carrierprotein- (MNXM731940; seedM:cpd11492)

The same reaction in each source database:
- ModelSEED: Malonyl-acyl-carrierprotein- + arachidoyl-CoA = CoA + CO2 + 3-oxo-behenoyl-ACPs

Names: 3-oxo-behenoyl-[acyl-carrier protein] synthase; RXN1G-460.e; beta-ketoacyl-[acyl-carrier-protein] synthase I
EC numbers: 2.3.1.41 (beta-ketoacyl-[acyl-carrier-protein] synthase I)
Source identifiers: ModelSEED rxn38629
MetaNetX MNXR182538
